(2S)-2-amino-4-{[(1S)-1-carboxy-2-(1H-imidazol-4-yl)ethyl]amino}butanoate (cpd33458) in ModelSEED biochemistry

formula C10H16N4O4, charge 0, mass 256.261; SMILES [NH3+][C@@H](CC[NH2+][C@@H](Cc1c[nH]cn1)C(=O)[O-])C(=O)[O-]; InChIKey PQUPEWJRDBYFHU-YUMQZZPRSA-N

Synonyms: N-[(3S)-3-amino-3-carboxypropyl]-L-histidine

MetaCyc CPD-21437; ChEBI 143196

Formed in:
- S-Adenosyl-L-methionine + L-Histidine <=> H+ + 5-Methylthioadenosine + (2S)-2-amino-4-{[(1S)-1-carboxy-2-(1H-imidazol-4-yl)ethyl]amino}butanoate (rxn43293)
- H2O + NADP + pseudopaline <=> NADPH + 2-Oxoglutarate + 2 H+ + (2S)-2-amino-4-{[(1S)-1-carboxy-2-(1H-imidazol-4-yl)ethyl]amino}butanoate (rxn45895)
- H2O + NADP + yersinopine <=> NADPH + Pyruvate + 2 H+ + (2S)-2-amino-4-{[(1S)-1-carboxy-2-(1H-imidazol-4-yl)ethyl]amino}butanoate (rxn45923)
- H2O + NAD + pseudopaline <=> NADH + 2-Oxoglutarate + 2 H+ + (2S)-2-amino-4-{[(1S)-1-carboxy-2-(1H-imidazol-4-yl)ethyl]amino}butanoate (rxn54731)